ARID5A: pathway-derived functional interactions
Reactome functional interaction network. Organism: Homo sapiens.

- ARID5A is acted on by [expression control] EBF1.